chitobiose-6-phosphate (cpd26854) in ModelSEED biochemistry

formula C16H27N2O14P, charge -2, mass 504.0; SMILES CC(=O)N[C@H]1[C@H](O[C@H]2[C@H](O)[C@@H](NC(C)=O)C(O)O[C@@H]2CO)O[C@H](COP(=O)([O-])[O-])[C@@H](O)[C@@H]1O; InChIKey KYKNQNQCPWDNAK-CBTAGEKQSA-L

Synonyms: 2-acetamido-2-deoxy-6-O-phosphonato-beta-D-glucopyranosyl-(1->4)-2-acetamido-2-deoxy-D-glucopyranose; 2-acetamido-4-O-(2-acetamido-2-deoxy-6-O-phosphonato-beta-D-glucopyranosyl)-2-deoxy-D-glucopyranose; N,N'-diacetylchitobiose 6'-phosphate; N,N'-diacetylchitobiose-6-phosphate; diacetylchitobiose 6-phosphate; diacetylchitobiose-6'-phosphate; diacetylchitobiose-6-phosphate

MetaCyc DIACETYLCHITOBIOSE-6-PHOSPHATE; ChEBI 64883; BiGG chit6p

Formed in:
- Phosphoenolpyruvate [inside] + Chitobiose [outside] => Pyruvate [inside] + chitobiose-6-phosphate [inside] (rxn27342)
- H+ [inside] + Chitobiose [outside] + PTSH-PHOSPHORYLATED [inside] <=> chitobiose-6-phosphate [inside] + Protein-Histidines [inside] (rxn41867)
- Chitobiose [outside] + N(pros)-phospho-L-histidyl-[protein] [inside] <=> chitobiose-6-phosphate [inside] + L-histidyl-[protein] [inside] (rxn50186)
Consumed in:
- H2O + chitobiose-6-phosphate <=> N-Acetyl-D-glucosamine 6-phosphate + N-Acetyl-beta-D-glucosamine (rxn26152)
- H2O + chitobiose-6-phosphate => N-Acetyl-D-glucosamine + N-Acetyl-D-glucosamine 6-phosphate (rxn30466)
- H2O + chitobiose-6-phosphate <=> Acetate + N-monoacetylchitobiose 6'-phosphate (rxn40761, EC 3.5.1.105)
- H2O + chitobiose-6-phosphate <=> Acetate + 6-phospho-beta-D-glucosaminyl-(1->4)-N-acetyl-D-glucosamine (rxn57129)